D-Glucosamine phosphate (cpd00288) in ModelSEED biochemistry

formula C6H13NO8P, charge -1, mass 259.0; SMILES [NH3+][C@H]1C(O)O[C@H](COP(=O)([O-])[O-])[C@@H](O)[C@@H]1O; InChIKey XHMJOUIAFHJHBW-IVMDWMLBSA-M

Synonyms: 2-azaniumyl-2-deoxy-6-O-phosphonato-D-glucopyranose; 2-azaniumyl-2-deoxy-D-glucopyranose 6-phosphate; D-GLUCOSAMINE-6-P; D-Glucosamine 6-phosphate; D-Glucosamine6-phosphate; D-glucosamine 6-phosphate; D-glucosamine-6-P; d-glucosamine-6-phosphate

KEGG C00352; MetaCyc D-GLUCOSAMINE-6-P; ChEBI 58725; BiGG gam6p

Formed in:
- L-Glutamine + D-fructose-6-phosphate <=> L-Glutamate + D-Glucosamine phosphate (rxn00555, EC 2.6.1.16)
- ATP + GLUM <=> ADP + H+ + D-Glucosamine phosphate (rxn01439, EC 2.7.1.1, 2.7.1.8)
- ITP + GLUM <=> H+ + IDP + D-Glucosamine phosphate (rxn01442, EC 2.7.1.1)
- dATP + GLUM <=> H+ + dADP + D-Glucosamine phosphate (rxn01443, EC 2.7.1.1)
- H2O + N-Acetyl-D-glucosamine 6-phosphate <=> Acetate + D-Glucosamine phosphate (rxn01484, EC 3.5.1.25)
- D-Glucosamine1-phosphate <=> D-Glucosamine phosphate (rxn01485, EC 5.4.2.10)
- D-Glucosamine phosphate [outside] <=> D-Glucosamine phosphate [inside] (rxn05568)
- Phosphoenolpyruvate [inside] + GLUM [outside] <=> Pyruvate [inside] + D-Glucosamine phosphate [inside] (rxn05569)
- GLUM + Protein N-pros-phosphohistidine <=> D-Glucosamine phosphate + Protein histidine (rxn06202, EC 2.7.1.69)
- 2 Phosphate [inside] + D-Glucosamine phosphate [outside] <=> 2 Phosphate [outside] + D-Glucosamine phosphate [inside] (rxn08590)
- H+ [outside] + D-Glucosamine phosphate [outside] <=> H+ [inside] + D-Glucosamine phosphate [inside] (rxn12617)
- L-Glutamine + beta-D-Fructose 6-phosphate <=> L-Glutamate + D-Glucosamine phosphate (rxn15064, EC 2.6.1.16)
- ATP + beta-D-Glucosamine <=> ADP + H+ + D-Glucosamine phosphate (rxn15284, EC 2.7.1.1)
- ITP + beta-D-Glucosamine <=> H+ + IDP + D-Glucosamine phosphate (rxn15287, EC 2.7.1.1)
- dATP + beta-D-Glucosamine <=> H+ + dADP + D-Glucosamine phosphate (rxn15288, EC 2.7.1.1)
- beta-D-Glucosamine + Protein N-pros-phosphohistidine <=> D-Glucosamine phosphate + Protein histidine (rxn15352, EC 2.7.1.69)
- ADP + GLUM <=> AMP + H+ + D-Glucosamine phosphate (rxn22988, EC 2.7.1.147)
- H2O + beta-D-glucosaminyl-(1->4)-beta-D-glucosamine-6-phosphate <=> GLUM + D-Glucosamine phosphate (rxn23060, EC 3.2.1.-)
- H2O + CPD-15993 <=> GLUM + D-Glucosamine phosphate (rxn40603, EC 3.2.1.-)
- H+ [inside] + GLUM [outside] + PTSH-PHOSPHORYLATED [inside] <=> D-Glucosamine phosphate [inside] + Protein-Histidines [inside] (rxn44080)
- CoA + H+ => Acetyl-CoA + D-Glucosamine phosphate (rxn46643, EC 2.3.1.4)
- GLUM [outside] + N(pros)-phospho-L-histidyl-[protein] [inside] <=> D-Glucosamine phosphate [inside] + L-histidyl-[protein] [inside] (rxn50637)
- H2O + 6-phospho-beta-D-glucosaminyl-(1->4)-N-acetyl-D-glucosamine <=> N-Acetyl-D-glucosamine + D-Glucosamine phosphate (rxn58964)
Consumed in:
- H2O + D-Glucosamine phosphate <=> NH3 + D-fructose-6-phosphate (rxn00552, EC 3.5.99.6)
- Acetyl-CoA + D-Glucosamine phosphate <=> CoA + H+ + N-Acetyl-D-glucosamine 6-phosphate (rxn01483, EC 2.3.1.4)
- H2O + D-Glucosamine phosphate <=> NH3 + beta-D-Fructose 6-phosphate (rxn15061, EC 3.5.99.6)
- D-Glucosamine phosphate => N-Acetyl-D-glucosamine1-phosphate (rxn30178)
- H2O + D-Glucosamine phosphate => Phosphate + GLUM (rxn41630)
- D-Glucosamine phosphate + [Pyruvate kinase] phosphate <=> Myosin light chain + glucosamine-1,6-diphosphate (rxn46767)
- D-Glucosamine phosphate <=> D-Galactosamine 6-phosphate (rxn47299, EC 5.1.3.t)
- NADP + D-Glucosamine phosphate <=> NADPH + 2 H+ + 2-amino-2-deoxy-6-phospho-D-glucono-1,5-lactone (rxn55192)